Target: TSN
Organism: Homo sapiens
Identifier: Q15631
Protein name: Translin

Regulation collected from pathway and interaction resources:
- MYC (Myc proto-oncogene protein) activates TSN [SPIKE; PMID 17093053]
- Signalling regulators without a cited paper, each activates TSN: AKT1, STK24 [Wang]
- AR (Androgen receptor) regulates transcription of TSN [HTRIdb; PMID 20610535]
- Binding partners, no direction known: GIT2 [InnateDB, Lit-BM-17; PMID 21988832]; PPP1R15A [HPRD, Lit-BM-17; PMID 10434033]; TSN [HINT, HuRI, IntAct; PMID 15039555, 21552258, 25433126, 21988832, 32296183]; TSNAX [BioGRID, DIP, HINT, HPRD, HuRI, IntAct, Lit-BM-17, SPIKE; PMID 11278549, 9013868, 21552258, 11801738, 15919079, 26496610, 33961781, 32296183, 26186194]

Intercellular roles and location: intracellular